sodium arsenite
Fundulus heteroclitus, Comparative Toxicogenomics Database, MeSH C017947

Sodium arsenite affects the expression of mRNA:
- ATXN2, BMP1B, ERAP1, GSK3B, NRAP, PROX1, RXRA, TNNC2, USP18, ZYX (PMID 22058191)
- CCL4, COX2, F13B, HPX, SLC2A2 (PMID 20451245)

Sodium arsenite results in increased expression of mRNA:
- CKM, CYT1, E1, HPX, KRT1, LMO1, RPS27A, TM1 (PMID 16356559)
- CAPZB, CCNDBP1, FETUB, MYH2, MYL2 (PMID 22058191)

Sodium arsenite results in increased activity of protein:
- ABCC2 (PMID 17324950)

Sodium arsenite results in increased expression of protein:
- ABCC2 (PMID 17324950)

Sodium arsenite results in decreased expression of mRNA:
- SGK1 (PMID 20207026)

Sodium arsenite results in decreased expression of protein:
- SGK1 (PMID 20207026)

Interactions in context:
- sodium arsenite inhibits the reaction [CFTR protein results in increased secretion of Chlorides] (PMID 16791002, 20207026)
- sodium arsenite inhibits the reaction [SGK1 protein results in increased activity of CFTR protein] (PMID 20207026)
- sodium arsenite results in decreased expression of and affects the localization of CFTR protein (PMID 20207026)
- sodium arsenite results in increased ubiquitination of and results in increased degradation of CFTR protein (PMID 20207026)

Effects on cell and tissue processes:
- 2-(4-morpholinyl)-8-phenyl-4H-1-benzopyran-4-one inhibits the reaction [[sodium arsenite results in increased excretion] which results in increased transport of Texas red], in Kidney Tubules, Proximal (PMID 36201872)
- 2-cyclopentyl-4-(5-phenyl-1H-pyrrolo(2,3-b)pyridin-3-yl)-benzoic acid inhibits the reaction [[sodium arsenite results in increased excretion] which results in increased transport of Texas red], in Kidney Tubules, Proximal (PMID 36201872)
- bisindolylmaleimide I inhibits the reaction [[sodium arsenite results in increased excretion] which results in increased transport of Texas red], in Kidney Tubules, Proximal (PMID 36201872)
- Go 6976 inhibits the reaction [[sodium arsenite results in increased excretion] which results in increased transport of Texas red], in Kidney Tubules, Proximal (PMID 36201872)
- Nifedipine inhibits the reaction [[sodium arsenite results in increased excretion] which results in increased transport of Texas red], in Kidney Tubules, Proximal (PMID 36201872)
- Okadaic Acid inhibits the reaction [[sodium arsenite results in increased excretion] which results in increased transport of Texas red], in Kidney Tubules, Proximal (PMID 36201872)
- omega-N-Methylarginine inhibits the reaction [[sodium arsenite results in increased excretion] which results in increased transport of Texas red], in Kidney Tubules, Proximal (PMID 36201872)
- phosphoramidon inhibits the reaction [[sodium arsenite results in increased excretion] which results in increased transport of Texas red], in Kidney Tubules, Proximal (PMID 36201872)
- RES 701-1 inhibits the reaction [[sodium arsenite results in increased excretion] which results in increased transport of Texas red], in Kidney Tubules, Proximal (PMID 36201872)
- Sirolimus inhibits the reaction [[sodium arsenite results in increased excretion] which results in increased transport of Texas red], in Kidney Tubules, Proximal (PMID 36201872)
- sodium arsenite results in increased excretion, in Kidney Tubules, Proximal (PMID 36201872)
- [sodium arsenite results in increased excretion] which results in increased transport of BODIPY-FL prazosin, in Kidney Tubules, Proximal (PMID 36201872)
- [sodium arsenite results in increased excretion] which results in increased transport of (N-5-(4-nitrobenzofurazan-7-yl)lysyl(8))cyclosporine, in Kidney Tubules, Proximal (PMID 36201872)
- [sodium arsenite results in increased excretion] which results in increased transport of Texas red, in Kidney Tubules, Proximal (PMID 36201872)
- sodium arsenite results in increased negative regulation of neuron differentiation, in Olfactory Receptor Neurons (PMID 30978373)
- sodium arsenite results in decreased olfactory behavior, in Olfactory Mucosa (PMID 30978373)
- [[sodium arsenite results in decreased response to odorant] which results in decreased susceptibility to Taurocholic Acid] which results in decreased olfactory behavior (PMID 30978373)
- [sodium arsenite results in decreased response to pheromone] which results in decreased olfactory behavior (PMID 30978373)
- sodium arsenite results in decreased response to odorant (PMID 30978373)
- [sodium arsenite results in decreased response to odorant] which results in decreased susceptibility to Taurocholic Acid (PMID 30978373)
- sodium arsenite results in decreased response to pheromone (PMID 30978373)
- sodium arsenite results in decreased sensory organ precursor cell division, in Olfactory Mucosa (PMID 30978373)
